5-Formyltetrahydrofolate (cpd02197) in ModelSEED biochemistry

formula C20H21N7O7, charge -2, mass 471.0; SMILES Nc1nc2c(c(=O)[nH]1)N(C=O)[C@@H](CNc1ccc(C(=O)N[C@@H](CCC(=O)[O-])C(=O)[O-])cc1)CN2; InChIKey VVIAGPKUTFNRDU-STQMWFEESA-L

Synonyms: (6S)-5-formyl-tetrahydrofolate mono-L-glutamate; (6S)-5-formyl-5,6,7,8-tetrahydrofolate; (6S)-leucovorin; 5-CHO-THF; 5-CHO-THF monoglutamate; 5-formyl-H4F; 5-formyl-H4F monoglutamate; 5-formyl-THF

KEGG C03479; MetaCyc 5-FORMYL-THF; ChEBI 57457; BiGG 5fthf

Formed in:
- H2O + 5-10-Methenyltetrahydrofolate <=> H+ + 5-Formyltetrahydrofolate (rxn01652, EC 2.1.2.10)
- 5-10-Methenyltetrahydrofolate => 5-Formyltetrahydrofolate (rxn30866)
- 5-Formyltetrahydrofolate [inside] <=> 5-Formyltetrahydrofolate [outside] (rxn32628)
- H+ [outside] + 5-Formyltetrahydrofolate [outside] <=> H+ [inside] + 5-Formyltetrahydrofolate [inside] (rxn34420)
- 5-Formyltetrahydrofolate [outside] + AICAR [inside] <=> 5-Formyltetrahydrofolate [inside] + AICAR [outside] (rxn54880)
Consumed in:
- H2O + ATP + 5-Formyltetrahydrofolate => ADP + Phosphate + H+ + 10-Formyltetrahydrofolate (rxn01209)
- ATP + 5-Formyltetrahydrofolate => ADP + Phosphate + 5-10-Methenyltetrahydrofolate (rxn01653, EC 6.3.3.2)
- L-Glutamate + 5-Formyltetrahydrofolate <=> H+ + Tetrahydrofolate + N-Formyl-L-glutamate (rxn02283, EC 2.1.2.5)
- Glycine + 5-Formyltetrahydrofolate + AH2 + tRNA containing s2U <=> H2O + Tetrahydrofolate + A + tRNA containing cnm5s2U (rxn14208)